Phenylmethylsulfonyl Fluoride
Mus musculus, Comparative Toxicogenomics Database, MeSH D010664

Phenylmethylsulfonyl Fluoride results in decreased activity of protein:
- Faah (PMID 16100529)
- Pnpla6 (PMID 19620706)

Interactions in context:
- Phenylmethylsulfonyl Fluoride binds to and results in decreased activity of ACHE protein (PMID 31226285)
